# Erythromycin propionate (USAN)
KEGG drug D02525

[Properties]
  Formula: C40H71NO14
  Exact mass: 789.4875
  Mol weight: 789.99

[Efficacy]
  Antibacterial, Protein biosynthesis inhibitor

[Targets]
  50S ribosomal subunit

[Pathways of the targets]
  Ribosome (ko03010)

[Metabolism]
  Enzyme: CYP3A

[Interactions]
  CYP inhibition: CYP3A
  Transporter inhibition: ABCB1

[Class]
  Antibacterial
  DG01551  Macrolide antibiotic
  DG01874  14-membered ring macrolide antibiotic
  Metabolizing enzyme substrate
  DG01633  CYP3A/CYP3A4 substrate
  Metabolizing enzyme inhibitor
  DG02852  CYP3A/CYP3A4 inhibitor
  Transporter inhibitor
  DG01622  ABCB1 inhibitor

[Classification]
  Anatomical Therapeutic Chemical (ATC) classification > D DERMATOLOGICALS > D10 ANTI-ACNE PREPARATIONS > D10A ANTI-ACNE PREPARATIONS FOR TOPICAL USE > D10AF Antiinfectives for treatment of acne > D10AF02 Erythromycin
  Anatomical Therapeutic Chemical (ATC) classification > J ANTIINFECTIVES FOR SYSTEMIC USE > J01 ANTIBACTERIALS FOR SYSTEMIC USE > J01F MACROLIDES, LINCOSAMIDES AND STREPTOGRAMINS > J01FA Macrolides > J01FA01 Erythromycin
  Anatomical Therapeutic Chemical (ATC) classification > S SENSORY ORGANS > S01 OPHTHALMOLOGICALS > S01A ANTIINFECTIVES > S01AA Antibiotics > S01AA17 Erythromycin
  Drug groups > Antibacterial > DG01551  Macrolide antibiotic > DG01874  14-membered ring macrolide antibiotic > DG00436  Erythromycin
  Drug groups > Metabolizing enzyme substrate > DG01633  CYP3A/CYP3A4 substrate > DG00436  Erythromycin
  Drug groups > Metabolizing enzyme inhibitor > DG02852  CYP3A/CYP3A4 inhibitor > DG00436  Erythromycin
  Drug groups > Transporter inhibitor > DG01622  ABCB1 inhibitor > DG00436  Erythromycin
  Antimicrobials > Antibacterials > Protein biosynthesis inhibitor > Macrolide
  Drug metabolizing enzymes and transporters [br08309.html] > Drug metabolizing enzymes
  Drug metabolizing enzymes and transporters [br08309.html] > Drug transporters
  Prodrugs [br08324.html]

[Comment]
  Active form of prodrug: Erythromycin
  ATC code: D10AF02 J01FA01 S01AA17
  Chemical structure group: DG00436
  Product (DG00436): D00140<JP/US> D01361<JP/US> D02009<JP/US> D02184<JP>

[Cross-references]
  CAS: 134-36-1
  PubChem: 17396699
  LigandBox: D02525
  J-GLOBAL: J5.592A
